Brca1: innate immunity interactions
Curated in InnateDB. Organism: Mus musculus.

- Brca1 physically associates with Chek1 (physical association). anti tag coimmunoprecipitation, epithelial cell, embryonic kidney cell line, PMID 24356582